A compound

Reactions:
ATP + L-Valine + this compound <=> AMP + Diphosphate + L-Valyl-tRNA(Val) (R03665, EC 6.1.1.9)

Name of this compound: tRNA(Val)
KEGG compound C01653

Comment:
Generic compound in reaction hierarchy

Cross-references:
PubChem: 4802
ChEBI: 29183
